Organism: Mus musculus

Ligands in cell-cell communication lists:
- Agt (Angiotensinogen): listed by NicheNet v1; predicted
- Avp (Vasopressin-neurophysin 2-copeptin): listed by NicheNet v1; predicted
- Cck (Cholecystokinin): listed by NicheNet v1; predicted
- Edn1 (Endothelin-1): listed by NicheNet v1; predicted
- Edn2 (Endothelin-2): listed by NicheNet v1; predicted
- Edn3 (Endothelin-3): listed by NicheNet v1; predicted
- F2 (Prothrombin): listed by NicheNet v1; predicted
- Gast (Gastrin): listed by NicheNet v1; predicted
- Gcg (Pro-glucagon): listed by NicheNet v1; predicted
- Ghrl (Appetite-regulating hormone): listed by NicheNet v1; predicted
- Gnrh1 (Progonadoliberin-1): listed by NicheNet v1; predicted
- Grp (Gastrin-releasing peptide): listed by NicheNet v1; predicted
- Hcrt (Hypocretin neuropeptide precursor): listed by NicheNet v1; predicted
- Nmb (Neuromedin-B): listed by NicheNet v1; predicted
- Npff (Pro-FMRFamide-related neuropeptide FF): listed by NicheNet v1; predicted
- Nts (Neurotensin/neuromedin N): listed by NicheNet v1; predicted
- Oxt (Oxytocin-neurophysin 1): listed by NicheNet v1; predicted
- PGE2 (made or released through Ptges): listed by CellChatDB v2; Prostaglandin signalling; non-protein signaling; PMID 34949672, 21508345
- PGE2 (made or released through Ptges2): listed by CellChatDB v2; Prostaglandin signalling; non-protein signaling; PMID 34949672, 21508345
- PGE2 (made or released through Ptges3): listed by CellChatDB v2; Prostaglandin signalling; non-protein signaling; PMID 34949672, 21508345
- Pmch (Pro-MCH): listed by NicheNet v1; predicted
- Prok1 (Prokineticin-1): listed by NicheNet v1; predicted
- Prostaglandin D2: listed by MEBOCOST; metabolite receptor
- Prostaglandin E2: listed by MEBOCOST; metabolite receptor; PMID 17761898
- Ptgs2 (Prostaglandin G/H synthase 2): listed by CellTalkDB; PMID 11238561
- Qrfp (Orexigenic neuropeptide QRFP): listed by NicheNet v1; predicted
- Saa1 (Serum amyloid A-1 protein): listed by NicheNet v1; predicted
- Trh (Pro-thyrotropin-releasing hormone): listed by NicheNet v1; predicted
- Uts2 (Urotensin-2): listed by NicheNet v1; predicted
- Uts2b (Urotensin-2B): listed by NicheNet v1; predicted
- Xcl1 (Lymphotactin): listed by NicheNet v1; predicted

Receptor: Ptger1
Protein name: Prostaglandin E2 receptor EP1 subtype